Myomegalin (gene PDE4DIP, UniProt Q5VU43, HMDBP08152, locus 1q12); also called Cardiomyopathy-associated protein 2, Phosphodiesterase 4D-interacting protein

Organism: Homo sapiens
Location: Nucleus; Cytoplasm; Cytoplasm; Golgi apparatus; cytoskeleton; centrosome
General function: Replication, recombination and repair
Specific function: May function as an anchor sequestering components of the cAMP-dependent pathway to Golgi and/or centrosomes
Domains: DUF1220 (PF06758), Microtub_assoc (PF07989)

Associated metabolites:
Cyclic AMP

References:
PMID 14702039, PMID 15489334, PMID 16710414, PMID 12168954, PMID 17974005, PMID 9455484, PMID 11374908, PMID 12907457